Relations of Homo sapiens PIP5K1B in NCI Pathway Interaction Database, through Pathway Commons
Pathway Commons derived these pairs by rule from the database's reactions. Any PMIDs belong to those reactions, and may not test the pair.

PIP5K1B catalyses a step that follows the step catalysed by PI4K2A [PMID 164238, 1850246, 1851250, 2174884, 7852364, 8042983 and 26 more].
PIP5K1B catalyses a step that precedes the step catalysed by BLK [PMID 1708307, 8125934, 8316840, 8632828, 8903320, 9115251 and 20 more]; BLNK [PMID 1374290, 1376928, 1599430, 1705565, 1708307, 2011584 and 41 more]; BTK [PMID 1374290, 1376928, 1599430, 1705565, 1708307, 2011584 and 46 more]; CBL [PMID 1374684, 1381348, 1708307, 2466336, 2833705, 7543144 and 152 more]; EFNA1 [PMID 1652056, 7982920, 8052307, 8632828, 9029085, 9307042 and 30 more]; EGFR [PMID 1374684, 1381348, 2466336, 2833705, 7543144, 7624799 and 134 more]; EPHA2 [PMID 1652056, 7982920, 8052307, 8632828, 9029085, 9307042 and 30 more]; ESR1 [PMID 1374684, 1381348, 1652056, 2466336, 2833705, 7543144 and 161 more]; FGR [PMID 1708307, 8125934, 8316840, 8632828, 8903320, 9115251 and 20 more]; FYN [PMID 1374684, 1381348, 1708307, 2466336, 2833705, 7543144 and 152 more]; GAB1 [PMID 1374684, 1381348, 1652056, 2466336, 2833705, 7543144 and 162 more]; GAB2 [PMID 1374684, 1381348, 1652056, 2466336, 2833705, 7543144 and 161 more]; GNB1 [PMID 1333955, 1374290, 1374684, 1376928, 1381348, 1599430 and 187 more]; GNG2 [PMID 1374290, 1374684, 1376928, 1381348, 1599430, 1652056 and 170 more]; GRAP2 [PMID 1374684, 1381348, 1652056, 1708307, 2466336, 2833705 and 185 more]; GRB2 [PMID 1372019, 1374290, 1374684, 1376928, 1381348, 1599430 and 180 more]; HCK [PMID 1374684, 1381348, 1708307, 2466336, 2833705, 7543144 and 152 more]; IL2 [PMID 1652056, 7982920, 8052307, 8632828, 9029085, 9307042 and 30 more]; IL2RA [PMID 1652056, 7982920, 8052307, 8632828, 9029085, 9307042 and 30 more]; IL2RB [PMID 1652056, 7982920, 8052307, 8632828, 9029085, 9307042 and 30 more]; IL2RG [PMID 1652056, 7982920, 8052307, 8632828, 9029085, 9307042 and 30 more]; ITK [PMID 1708307, 7612269, 8034732, 8125934, 8316840, 8632828 and 37 more]; JAK1 [PMID 1652056, 7982920, 8052307, 8632828, 9029085, 9307042 and 30 more]; JAK3 [PMID 1652056, 7982920, 8052307, 8632828, 9029085, 9307042 and 30 more]; KIRREL1 [PMID 1708307, 8125934, 8316840, 8632828, 8903320, 9115251 and 20 more].
PIP5K1B catalyses a step that precedes the step catalysed by KRAS [PMID 1652056, 7982920, 8052307, 8632828, 9029085, 9307042 and 30 more]; LAT [PMID 1652056, 1708307, 7612269, 7982920, 8034732, 8052307 and 66 more]; LCK [PMID 1374684, 1381348, 1652056, 1708307, 2466336, 2833705 and 180 more]; LCP2 [PMID 1652056, 1708307, 7612269, 7982920, 8034732, 8052307 and 66 more]; LYN [PMID 1374684, 1381348, 1708307, 2466336, 2833705, 7543144 and 157 more]; NHERF1 [PMID 1652056, 7982920, 8052307, 8632828, 9029085, 9307042 and 30 more]; NHERF2 [PMID 1652056, 7982920, 8052307, 8632828, 9029085, 9307042 and 30 more]; NPHS1 [PMID 1708307, 8125934, 8316840, 8632828, 8903320, 9115251 and 20 more]; NPHS2 [PMID 1708307, 8125934, 8316840, 8632828, 8903320, 9115251 and 20 more]; NRAS [PMID 1652056, 7982920, 8052307, 8632828, 9029085, 9307042 and 30 more]; PDGFB [PMID 1374684, 1381348, 1652056, 1708307, 2466336, 2833705 and 180 more]; PDGFRB [PMID 1374684, 1381348, 1652056, 1708307, 2466336, 2833705 and 180 more]; PELP1 [PMID 1652056, 7982920, 8052307, 8632828, 9029085, 9307042 and 30 more]; PIK3C2B [PMID 8632828, 9043658, 9211928, 9660759, 10231032, 10358929 and 8 more]; PIK3CA [PMID 164238, 1374684, 1381348, 1652056, 2174051, 2466336 and 177 more]; PIK3CB [PMID 164238, 1374684, 1381348, 1652056, 2174051, 2466336 and 175 more]; PIK3CG [PMID 164238, 1374684, 1381348, 1652056, 2174051, 2466336 and 175 more]; PIK3R1 [PMID 164238, 1372019, 1374684, 1381348, 1652056, 2174051 and 179 more]; PIK3R6 [PMID 1374684, 1381348, 1652056, 2466336, 2833705, 7543144 and 162 more]; PLCB1 [PMID 1328213, 1333955, 1374290, 1376928, 1599430, 1644792 and 72 more]; PLCB2 [PMID 1328213, 1333955, 1374290, 1376928, 1599430, 1644792 and 72 more]; PLCB3 [PMID 164238, 1328213, 1333955, 1374290, 1376928, 1599430 and 92 more]; PLCG1 [PMID 164238, 1333955, 1644792, 1708307, 2167438, 2550068 and 74 more]; PLCG2 [PMID 164238, 1333955, 1374290, 1374684, 1376928, 1381348 and 203 more]; PTPN11 [PMID 1374684, 1381348, 1652056, 2466336, 2833705, 7543144 and 161 more].
PIP5K1B catalyses a step that precedes the step catalysed by SHC1 [PMID 1374684, 1381348, 1652056, 2466336, 2833705, 7543144 and 166 more]; SOS1 [PMID 1374290, 1374684, 1376928, 1381348, 1599430, 1652056 and 175 more]; SRC [PMID 1374684, 1381348, 1652056, 1708307, 2466336, 2833705 and 180 more]; SYK [PMID 1374290, 1374684, 1376928, 1381348, 1599430, 1705565 and 161 more]; VAV1 [PMID 1372019, 1374290, 1374684, 1376928, 1381348, 1599430 and 199 more]; YES1 [PMID 1374684, 1381348, 1708307, 2466336, 2833705, 7543144 and 152 more]; ZAP70 [PMID 1708307, 8125934, 8316840, 8632828, 8903320, 9115251 and 20 more].